# Tuaminoheptane (INN)
KEGG drug D07371

Properties:
Formula: C7H17N
Exact mass: 115.1361
Mol weight: 115.22

Efficacy:
Vasoconstrictor

Classification:
Anatomical Therapeutic Chemical (ATC) classification > R RESPIRATORY SYSTEM > R01 NASAL PREPARATIONS > R01A DECONGESTANTS AND OTHER NASAL PREPARATIONS FOR TOPICAL USE > R01AA Sympathomimetics, plain > R01AA11 Tuaminoheptane
Anatomical Therapeutic Chemical (ATC) classification > R RESPIRATORY SYSTEM > R01 NASAL PREPARATIONS > R01A DECONGESTANTS AND OTHER NASAL PREPARATIONS FOR TOPICAL USE > R01AB Sympathomimetics, combinations excl. corticosteroids > R01AB08 Tuaminoheptane

Comment:
Nasal decongestant
ATC code: R01AA11 R01AB08

Cross-references:
CAS: 123-82-0
PubChem: 51091707
LigandBox: D07371
NIKKAJI: J5.544A
